MNXR103681: RE2454

Reaction: 2-methylglutaconyl-CoA (MNXM164152) + H(+) (MNXM1) + H2O (WATER) = 2-Methylglutaconic acid (MNXM165975) + CoA (MNXM727276)
Mass and charge balanced.
Compounds:
- 2-methylglutaconyl-CoA (MNXM164152; vmhM:CE5875), C27H37N7O19P3S, charge -5, SMILES C/C(=C\CC(=O)[O-])C(=O)SCCN=C([O-])CCN=C([O-])[C@@H](O)C(C)(C)COP(=O)(O)OP(=O)(O)OC[C@@H]1O[C@H](N2C=NC3=C(N)N=CN=C32)[C@@H](O)[C@H]1OP(=O)([O-])[O-]
- H(+) (MNXM1; mnx:PROTON), H, charge 1, SMILES [H+]
- H2O (WATER; mnx:WATER), H2O, charge 0, SMILES [H]O[H]
- 2-Methylglutaconic acid (MNXM165975; chebi:165425), C6H8O4, charge 0, SMILES C/C(=C\CC(=O)O)C(=O)O
- CoA (MNXM727276; chebi:57287), C21H32N7O16P3S, charge -4, SMILES CC(C)(COP(=O)([O-])OP(=O)([O-])OC[C@H]1O[C@@H](N2C=NC3=C2N=CN=C3N)[C@H](O)[C@@H]1OP(=O)([O-])[O-])[C@@H](O)C(=O)NCCC(=O)NCCS

The same reaction in each source database:
- BiGG RE2454M (RE2454): Coenzyme A + H+ + 2-methylglutaconic acid = H2O H2O + 2-methylglutaconyl-CoA
- VMH RE2454M: Water + 2-methylglutaconyl-CoA => h + Coenzyme A + 2-methylglutaconic acid
